# Dyslexia
KEGG disease H01899
Category: Mental and behavioural disorder

Dyslexia is defined by severe difficulties in reading acquisition, often accompanied by spelling difficulties and affects a large number of people (5-10%). It is caused by multiple genetic and environmental risk factors as well as their interplay. Several candidate genes have been identified in the past decade. However, effects of individual genetic variations on dyslexia-associated deficits are only moderate. At the brain level, dyslexia is associated with aberrant structure and function, particularly in left hemisphere reading-language networks.

Genes:
  (DYX1) DNAAF4 (dynein axonemal assembly factor 4)
  (DYX2) AAVR (KIAA0319)

Classification:
  Human diseases in ICD-11 classification > 21 Symptoms, signs or clinical findings, not elsewhere classified > Symptoms, signs or clinical findings of the nervous system > Symptoms or signs involving the nervous system > MB4B  Symbolic dysfunctions

Cross-references:
  ICD-11: MB4B.0
  MeSH: D004410
  OMIM: 127700 600202

References:
  Peterson RL and Pennington BF. Developmental dyslexia. Annu Rev Clin Psychol 11:283-307 (2015) doi:10.1146/annurev-clinpsy-032814-112842
  Svensson I et al. Familial dyslexia in a large Swedish family: a whole genome linkage scan. Behav Genet 41:43-9 (2011) doi:10.1007/s10519-010-9395-4
  Shastry BS. Developmental dyslexia: an update. J Hum Genet 52:104-9 (2007) doi:10.1007/s10038-006-0088-z
  Mannel C et al. Working-memory endophenotype and dyslexia-associated genetic variant predict dyslexia phenotype. Cortex 71:291-305 (2015) doi:10.1016/j.cortex.2015.06.029
  Taipale M et al. A candidate gene for developmental dyslexia encodes a nuclear tetratricopeptide repeat domain protein dynamically regulated in brain. Proc Natl Acad Sci U S A 100:11553-8 (2003) PMID:12954984 [DYX1]
  Cope N et al. Strong evidence that KIAA0319 on chromosome 6p is a susceptibility gene for developmental dyslexia. Am J Hum Genet 76:581-91 (2005) PMID:15717286 [DYX2]
